L-arginine biosynthesis in Heterostelium pallidum (strain ATCC 26659 / Pp 5 / PN500) (Cellular slime mold) (Polysphondylium pallidum)

Class: Amino-acid biosynthesis

Sub-pathway: L-ornithine and N-acetyl-L-glutamate from L-glutamate and N(2)-acetyl-L-ornithine (cyclic)
Step 1 of 1: Arginine biosynthesis bifunctional protein ArgJ, mitochondrial, gene PPL_00785, UniProt D3AXF4, EC 2.3.1.35, 2.3.1.1
  N(2)-acetyl-L-ornithine + L-glutamate = N-acetyl-L-glutamate + L-ornithine [RHEA:15349]
  L-glutamate + acetyl-CoA = N-acetyl-L-glutamate + CoA + H(+) [RHEA:24292]
  Location: Mitochondrion matrix
  Evidence for the pathway: by sequence model

Sub-pathway: N(2)-acetyl-L-ornithine from L-glutamate
Step 1 of 4: Arginine biosynthesis bifunctional protein ArgJ, mitochondrial, gene PPL_00785, UniProt D3AXF4, EC 2.3.1.35, 2.3.1.1
  N(2)-acetyl-L-ornithine + L-glutamate = N-acetyl-L-glutamate + L-ornithine [RHEA:15349]
  L-glutamate + acetyl-CoA = N-acetyl-L-glutamate + CoA + H(+) [RHEA:24292]
  Location: Mitochondrion matrix
  Evidence for the pathway: by sequence model
